norsalsolinol (Homo sapiens): relations recorded in Recon X
These relations were computed from reaction records, so a cited paper may support only one of the underlying steps.

norsalsolinol is produced from dopaminium(1+) [PMID 8891913]; formaldehyde [PMID 8891913].
norsalsolinol is used to produce dopaminium(1+) [PMID 8891913]; formaldehyde [PMID 8891913].